15-hydroxypentadecanoate + ATP + CoA = 15-hydroxypentadecanoyl-CoA + AMP + diphosphate
Rhea reaction RHEA:44220

Left side:
- 15-hydroxypentadecanoate: CHEBI:84203; formula C15H29O3, charge -1; SMILES O=C([O-])CCCCCCCCCCCCCCO
- ATP [ATP(4−)]: CHEBI:30616; formula C10H12N5O13P3, charge -4; SMILES Nc1ncnc2c1ncn2[C@@H]1O[C@H](COP(=O)([O-])OP(=O)([O-])OP(=O)([O-])[O-])[C@@H](O)[C@H]1O
- CoA [coenzyme A(4−)]: CHEBI:57287; formula C21H32N7O16P3S, charge -4; SMILES CC(C)(COP(=O)([O-])OP(=O)([O-])OC[C@H]1O[C@@H](n2cnc3c(N)ncnc32)[C@H](O)[C@@H]1OP(=O)([O-])[O-])[C@@H](O)C(=O)NCCC(=O)NCCS
Right side:
- 15-hydroxypentadecanoyl-CoA [15-hydroxypentadecanoyl-CoA(4−)]: CHEBI:84205; formula C36H60N7O18P3S, charge -4; SMILES CC(C)(COP(=O)([O-])OP(=O)([O-])OC[C@H]1O[C@@H](n2cnc3c(N)ncnc32)[C@H](O)[C@@H]1OP(=O)([O-])[O-])[C@@H](O)C(=O)NCCC(=O)NCCSC(=O)CCCCCCCCCCCCCCO
- AMP [adenosine 5'-monophosphate(2−)]: CHEBI:456215; formula C10H12N5O7P, charge -2; SMILES Nc1ncnc2c1ncn2[C@@H]1O[C@H](COP(=O)([O-])[O-])[C@@H](O)[C@H]1O
- diphosphate [diphosphate(3−)]: CHEBI:33019; formula HO7P2, charge -3; SMILES O=P([O-])([O-])OP(=O)([O-])O
Reaction SMILES (left to right): O=C([O-])CCCCCCCCCCCCCCO.NC1=NC=NC2=C1N=CN2[C@@H]1O[C@H](COP(=O)([O-])OP(=O)([O-])OP(=O)([O-])[O-])[C@@H](O)[C@H]1O.CC(C)(COP(=O)([O-])OP(=O)([O-])OC[C@H]1O[C@@H](N2C=NC3=C2N=CN=C3N)[C@H](O)[C@@H]1OP(=O)([O-])[O-])[C@@H](O)C(=O)NCCC(=O)NCCS>>CC(C)(COP(=O)([O-])OP(=O)([O-])OC[C@H]1O[C@@H](N2C=NC3=C2N=CN=C3N)[C@H](O)[C@@H]1OP(=O)([O-])[O-])[C@@H](O)C(=O)NCCC(=O)NCCSC(=O)CCCCCCCCCCCCCCO.NC1=NC=NC2=C1N=CN2[C@@H]1O[C@H](COP(=O)([O-])[O-])[C@@H](O)[C@H]1O.O=P([O-])([O-])OP(=O)([O-])O
Status: approved, chemically balanced.
Gene Ontology function: GO:0004467 long-chain fatty acid-CoA ligase activity
Specific form of: a long-chain fatty acid + ATP + CoA = a long-chain fatty acyl-CoA + AMP + diphosphate (RHEA:15421)

Enzymes curated in Swiss-Prot (2 proteins, 1 organisms):
- Mycobacterium tuberculosis (strain ATCC 25618 / H37Rv): fadD6, Medium/long-chain-fatty-acid--CoA ligase FadD6 (O05307; physiological direction left-to-right; experimental; PMID:15984864); fadD19, Medium/long-chain-fatty-acid--CoA/3-oxocholest-4-en-26-oate--CoA ligase (P9WQ51; physiological direction left-to-right; experimental; PMID:15984864)

Literature: PMID:15984864
